Organism: Arabidopsis thaliana
Source: AraCyc 15.0

Reaction steps:
1. α-linolenate + oxygen => 13(S)-HPOTE (EC 1.13.11.12)
   enzyme: linolenate 13S-lipoxygenase, encoded by LOX2 (AT3G45140.1); located in chloroplast; evidence: experimental, PMID 7567995, 18949503
   enzyme: linolenate 13S-lipoxygenase, encoded by LOX4 (AT1G72520.1), LOX3 (AT1G17420.1); evidence: experimental, PMID 18949503
   enzyme: linolenate 13S-lipoxygenase, encoded by LOX6 (AT1G67560.1); located in chloroplast; evidence: experimental, PMID 18949503
2. 13(S)-HPOTE => (9Z)-12-oxo-dodec-9-enoate + (Z)-3-hexanal (EC 4.2.1.M19, 4.2.1.M17)
   enzyme: hydroperoxide lyase, encoded by HPL1 + CYP74B2 (AT4G15440.1); located in chloroplast; evidence: experimental
3. (Z)-3-hexanal => (E)-2-hexenal (spontaneous)
4. (E)-2-hexenal + NADPH + H+ => (E)-2-hexenol + NADP+ (EC 1.1.1)
   enzyme: trans-2-hexenal reductase, encoded by AT3G61220.3, AT1G54870.2; evidence: computational
   enzyme: oxidoreductase, encoded by AT3G05260.1, AT2G37790.1; evidence: computational
   enzyme: trans-hexenal reductase, encoded by SDR1 (AT3G61220.2); Km (E)-2-hexenal 530 µM; located in cytosol; evidence: experimental, PMID 21169366. Note: The kcat for CytADR for this reaction is 0.4 s^-1 and the kcat/Km is 0.75 s^-1 mM^-1 [PMID 21169366].
   enzyme: trans-2-hexenal reductase, encoded by AKR4C9 (AT2G37770.2); Km (E)-2-hexenal 720 µM; located in chloroplast; evidence: experimental, PMID 21169366. Note: The kcat for AKR for this reaction is 7.3 s^-1 and the kcat/Km is 10 s^-1 mM^-1 [PMID 21169366].
   enzyme: trans-2-hexenal reductase, encoded by SDR2 (AT2G24190.2); Km (E)-2-hexenal 1700 µM; evidence: experimental, PMID 21169366. Note: The kcat for ADR for this reaction is 0.6 s^-1 and the kcat/Km is 0.35 s^-1 mM^-1 [PMID 21169366].
   enzyme: trans-2-hexenal reductase, encoded by AT1G54870.1; Km (E)-2-hexenal 4400 µM; evidence: experimental, PMID 21169366. Note: The kcat for ChlADR for this reaction is 1.1 s^-1 and the kcat/Km is 0.25 s^-1 mM^-1 [PMID 21169366].
   enzyme: trans-2-hexenal reducatase, encoded by ChlADR (AT3G04000.1); Km (E)-2-hexenal 2500 µM; evidence: experimental, PMID 21169366. Note: The kcat for ChlADR for this reaction is 1.8 s^-1 and the kcat/Km is 0.72 s^-1 mM^-1 [PMID 21169366].
5. (Z)-3-hexanal + NADH + H+ => (Z)-hex-3-en-ol + NAD+
   no enzyme is linked to this step in the database
   follows step 2
6. acetyl-CoA + (Z)-hex-3-en-ol => (3Z)-hex-3-en-1-yl acetate + coenzyme A (EC 2.3.1.195)
   enzyme: (Z)-3-hexen-1-ol acetyltransferase, encoded by AT5G17540.1; evidence: computational
   enzyme: (Z)-3-hexen-1-ol acetyltransferase, encoded by AT3G03480.1; Km (Z)-hex-3-en-ol 126 µM, acetyl-CoA 12 µM; evidence: experimental, PMID 17163881. Note: Divalent cations have a strong inhibitory effect at a final concentration of 5 mM [PMID 17163881].
7. linoleate + oxygen => (13S)-HPODE (EC 1.13.11.12)
   enzyme: linoleate 13S-lipoxygenase, encoded by LOX3 (AT1G17420.1); evidence: experimental, PMID 18949503
   enzyme: linoleate 13S-lipoxygenase, encoded by LOX6 (AT1G67560.1); located in chloroplast; evidence: experimental, PMID 18949503
   enzyme: lonoleate 13S-lipoxygenase, encoded by LOX4 (AT1G72520.1); evidence: experimental, PMID 18949503
   enzyme: linoleate 13S-lipoxygenase, encoded by LOX2 (AT3G45140.1); located in chloroplast; evidence: experimental, PMID 7567995, 18949503
8. (13S)-HPODE => (9Z)-12-oxo-dodec-9-enoate + 1-hexanal (EC 4.2.1.M19, 4.2.1.M17)
   enzyme: hydroperoxide lyase, encoded by HPL1 + CYP74B2 (AT4G15440.1); located in chloroplast; evidence: experimental, PMID 9701595
9. (9Z)-12-oxo-dodec-9-enoate => traumatin
   no enzyme is linked to this step in the database
   follows step 2

Genes (15): LOX2, LOX4, LOX3, LOX6, HPL1, SDR1, AT3G05260, ChlAKR, SDR2, AKR4C10, AT1G54870, AT3G04000, AT5G17540, CHAT, AT3G03350

This is the pathway traumatin and (Z)-3-hexen-1-yl acetate biosynthesis

Identifier: PWY-5410
Synonyms: 13-lipoxygenase and 13-hydroperoxide lyase pathway; 13-LOX and 13-HPL pathway
Pathway class: Fatty Acid Derivative Biosynthesis
Evidence: experimental
References: PMID 1221977, 11828481, 7567995, 9701595

Summary:
Lipoxygenases (LOX) are ubiquitous enzymes in eukaryotes. Depending on the positional specificities, they are further classified as 9-LOX and 13-LOX, converting poly unsaturated fatty acids to 9-hydroperoxides and 13-hydroperoxides, respectively. In plants, most reported LOXs are 13-LOXs, which is important in the biosynthesis of the plant hormone jasmonic acid (jasmonic acid biosynthesis). The hydroperoxide intermediates can be converted to aldehydes and oxoacids by hydroperoxide lyases (HPL). HPLs are divided into two groups, 9-HPL and 13-HPL, depending on their substrate preferences, either being 9-hydroperoxides, or 13-hydroperoxides. 13-HPL activity has been detected in many plants. It leads to the biosynthesis of the regulatory molecule traumatin (12-oxo-trans-10-dodecenoate). In addition, the aldehydes and alcohols produced by 13-HPL give the flavors and tastes to plants, such as the cucumber odor.
